A drug

Properties
- Formula: C17H11BrClFN2O4
- Exact mass: 439.9575
- Mol weight: 441.63

Efficacy
- Hypoglycemic, Aldose reductase inhibitor

Targets
- AKR1B1

Pathways of the targets
- Fructose and mannose metabolism (hsa00051)
- Galactose metabolism (hsa00052)

Class
- Antidiabetic agent
- DG01882  Aldose reductase inhibitor

Name of this drug: Zenarestat (USAN/INN)
KEGG drug D03807

Classification
- Drug groups > Antidiabetic agent > DG01882  Aldose reductase inhibitor
- Target-based classification of drugs > Enzymes > Oxidoreductases (EC1) > Dehydrogenases > AKR1B1

Comment
- Treatment of diabetic neuropathy

Cross-references
- CAS: 112733-06-9
- PubChem: 17397895
- PDB-CCD: ZES[PDBj]
- LigandBox: D03807
- NIKKAJI: J248.078F
